Reaction: H2O + Selenophosphate + tRNA containing 5-methylaminomethyl-2-(S-geranyl)thiouridine <-> Phosphate + tRNA containing 5-methylaminomethyl-2-selenouridine + Thiogeraniol (SABIO-RK)

Escherichia coli: tRNA 2-selenouridine synthase (EC 2.9.1.3), selU (P33667). Source: Escherichia coli tRNA 2-selenouridine synthase (SelU) converts S2U-RNA to Se2U-RNA via S-geranylated-intermediate (PMID 29862510).
  tRNA containing 5-methylaminomethyl-2-(S-geranyl)thiouridine + H2O + Selenophosphate => Thiogeraniol + Phosphate + tRNA containing 5-methylaminomethyl-2-selenouridine; recombinant; 25 °C; Km(tRNA containing 5-methylaminomethyl-2-(S-geranyl)thiouridine) 2.49e-06 ± 8.8e-07 M, kcat 0.008833 s^-1, concentration(Selenophosphate) 0.0004 M, concentration(tRNA containing 5-methylaminomethyl-2-(S-geranyl)thiouridine) 1.25e-06 to 4e-05 M, concentration(unknown compound) 0.15 mg/ml